Methylglyoxal degradation in Bos taurus (Bovine)

Class: Secondary metabolite metabolism

Sub-pathway: (R)-lactate from methylglyoxal
Step 2 of 2: Hydroxyacylglutathione hydrolase, mitochondrial, gene HAGH, UniProt Q3B7M2, EC 3.1.2.6
  an S-(2-hydroxyacyl)glutathione + H2O => a 2-hydroxy carboxylate + glutathione + H(+) [RHEA:21864]
  (R)-S-lactoylglutathione + H2O => (R)-lactate + glutathione + H(+) [RHEA:25245]
  Cofactors: Zn(2+)
  Location: [Isoform 1]: Mitochondrion matrix. [Isoform 2]: Cytoplasm
